Pathway figure: Pathway of terpene synthesis
Paper: Why Algae Release Volatile Organic Compounds—The Emission and Roles. Zhaojiang Zuo. Front Microbiol. 2019;10:491. PMC6423058, F2
